MNXR202958: reaction in the MetaNetX namespace

Reaction: CO2 + 3-methylbut-(2E)-enoyl-[ACP] = 4-carboxy-3-methylbut-(2E)-enoyl-[ACP]
Not balanced or not checked.
Compounds:
- CO2 (MNXM13; chebi:16526), CO2, charge 0, SMILES O=C=O
- 3-methylbut-(2E)-enoyl-[ACP] (MNXM1563458; rheaG:19188)
- 4-carboxy-3-methylbut-(2E)-enoyl-[ACP] (MNXM1563457; rheaG:19185)

The same reaction in each source database:
- Rhea 79059: 4-carboxy-3-methylbut-(2E)-enoyl-[ACP] + H(+) = 3-methylbut-(2E)-enoyl-[ACP] + CO2
